# Klra6
Organism: Mus musculus
Protein name: Killer cell lectin-like receptor 6

Ligands in cell-cell communication lists:
H2-K1|H2-D1|H2-Q4|H2-Q7|H2-Q10: listed by Baccin 2020; membrane ligand; curators' verdict: correct; KEGG map 04650